MNXR203517: isoflavone 3'-O-methyltransferase

Reaction: S-adenosyl-L-homocysteine + H(+) + 7,4'-dihydroxy-3'-methoxyisoflavone-7-olate = S-adenosyl-L-methionine + 3',4',7-trihydroxyisoflavone
Mass and charge balanced.
Compounds:
- S-adenosyl-L-homocysteine (MNXM1102167; chebi:57856), C14H20N6O5S, charge 0, SMILES NC1=NC=NC2=C1N=CN2[C@@H]1O[C@H](CSCC[C@H]([NH3+])C(=O)[O-])[C@@H](O)[C@H]1O
- H(+) (MNXM1; mnx:PROTON), H, charge 1, SMILES [H+]
- 7,4'-dihydroxy-3'-methoxyisoflavone-7-olate (MNXM35941; chebi:232099), C16H11O5, charge -1, SMILES COC1=C(O)C=CC(C2=COC3=C(C=CC([O-])=C3)C2=O)=C1
- S-adenosyl-L-methionine (MNXM1363767; chebi:59789), C15H23N6O5S, charge 1, SMILES C[S+](CC[C@H]([NH3+])C(=O)[O-])C[C@H]1O[C@@H](N2C=NC3=C2N=CN=C3N)[C@H](O)[C@@H]1O
- 3',4',7-trihydroxyisoflavone (MNXM14450; chebi:232098), C15H9O5, charge -1, SMILES O=C1C(C2=CC(O)=C(O)C=C2)=COC2=C1C=CC([O-])=C2
EC numbers: 2.1.1.398 (isoflavone 3'-O-methyltransferase)

The same reaction in each source database:
- Rhea 82183: 3',4',7-trihydroxyisoflavone + S-adenosyl-L-methionine = 7,4'-dihydroxy-3'-methoxyisoflavone-7-olate + S-adenosyl-L-homocysteine + H(+)
